ModelSEED biochemistry: EC 1.10.3

68 reactions.

rxn12494 | ubiquinol oxidase | O2 [inside] + 4 H+ [inside] + 2 Ubiquinol-8 [inside] => 2 H2O [inside] + 4 H+ [outside] + 2 Ubiquinone-8 [inside] | EC 1.10.3.-; MetaCyc RXN0-5266, RXN0-5268; also called cytochrome oxidase bd; cytochrome oxidase bo
rxn13968 | dopamine:oxygen oxidoreductase | O2 + 2 Dopamine => 2 H2O + 2 Dopamine quinone | EC 1.10.3.-; KEGG R08832; MetaCyc RXN-8623; Rhea 66600, 66601, 66602, 66603
rxn14223 | dopaxanthin:oxygen oxidoreductase | O2 + 2 Dopaxanthin => 2 H2O + 2 Dopaxanthin quinone | EC 1.10.3.-; KEGG R08828; MetaCyc RXN-8489
rxn22824 | RXN-12364.c | e- + 2 2,2'-azino-bis-(3-ethylbenzothiazoline-6-sulfonate) radical cation <=> 2 H+ + 2 2,2'-azino-bis-(3-ethylbenzothiazoline-6-sulfonate) | EC 1.10.3.-; MetaCyc RXN-12364; not balanced as written (MI:R:-1|CI:-2)
rxn23352 | L-dopa oxidase | O2 + L-Dopa => H2O + Dopaquinone | EC 1.10.3.-; MetaCyc RXN-13061; not balanced as written (MI:O:-1)
rxn25041 | RXN-8623.c | O2 + 2 H+ + Dopamine => 2 H2O + Dopamine quinone | EC 1.10.3.-; MetaCyc RXN-8623; not balanced as written (CI:-2)
rxn25062 | RXN-8677.c | O2 + 2 H+ + 2 Coniferol => 2 H2O + (+)-Pinoresinol | EC 1.10.3.-; MetaCyc RXN-8677; not balanced as written (CI:-2)
rxn25104 | RXN-8719.c | O2 + 2 H+ + Pentagalloyl-beta-D-glucose => 2 H2O + Eugeniin | EC 1.10.3.-; MetaCyc RXN-8719; not balanced as written (CI:-2)
rxn25105 | RXN-8720.c | O2 + 5 H+ + 2 Eugeniin => 3 H2O + cornusiin E | EC 1.10.3.-; MetaCyc RXN-8720; not balanced as written (MI:H:-1/O:1|CI:-5)
rxn26291 | ubiquinol oxidase | O2 [inside] + 4 H+ [inside] + 2 Ubiquinols [inside] <=> 2 H2O [inside] + 4 H+ [outside] + 2 Ubiquinones [inside] | EC 1.10.3.-, 7.1.1.g; MetaCyc RXN0-5266, RXN0-5268
rxn28422 | RXN-9089.c | 2 Urushiol III <=> 3 H2 + Semidione | EC 1.10.3.-; not balanced as written (CPDFORMERROR)
rxn28423 | RXN-9090.c | Urushiol III + 3 H2 + Semidione <=> oligomeric urushiol | EC 1.10.3.-; not balanced as written (CPDFORMERROR)
rxn37452 | ubiquinol oxidase | O2 [inside] + 4 H+ [inside] + 2 ubiquinol(9) [inside] => 2 H2O [inside] + 4 H+ [outside] + 2 Ubiquinone-9 [inside] | EC 1.10.3.-; MetaCyc RXN0-5266, RXN0-5268
rxn37453 | ubiquinol oxidase | O2 [inside] + 4 H+ [inside] + 2 ubiquinol(10) [inside] => 2 H2O [inside] + 4 H+ [outside] + 2 Ubidecarenone [inside] | EC 1.10.3.-; MetaCyc RXN0-5266, RXN0-5268
rxn38528 | ubiquinol oxidase | O2 [inside] + 4 H+ [inside] + 2 Ubiquinols [inside] <=> 2 H2O [inside] + 4 H+ [outside] + 2 Ubiquinones [inside] | EC 1.10.3.-, 7.1.1.g; MetaCyc RXN0-5266, RXN0-5268; obsolete duplicate of rxn26291, rxn38530
rxn38529 | ubiquinol oxidase | O2 [inside] + 4 H+ [inside] + 2 Ubiquinol-8 [inside] => 2 H2O [inside] + 4 H+ [outside] + 2 Ubiquinone-8 [inside] | EC 1.10.3.-; MetaCyc RXN0-5266, RXN0-5268; also called cytochrome oxidase bd; cytochrome oxidase bo; obsolete duplicate of rxn12494
rxn38530 | ubiquinol oxidase | O2 [inside] + 4 H+ [inside] + 2 Ubiquinols [inside] <=> 2 H2O [inside] + 4 H+ [outside] + 2 Ubiquinones [inside] | EC 1.10.3.-, 7.1.1.g; MetaCyc RXN0-5266, RXN0-5268; obsolete duplicate of rxn26291, rxn38528
rxn40560 | unnamed reaction | 2 H2O + 2 TMAMQ => O2 + 2 4-hydroxy-3,5-dimethoxybenzaldehyde azine | EC 1.10.3.-; MetaCyc RXN-16312
rxn00024 | 1,2-Benzenediol:oxygen oxidoreductase | O2 + 2 L-Tyrosine => 2 L-Dopa | EC 1.10.3.1; KEGG R00031; MetaCyc RXN-5861; Rhea 34283, 34284, 34285, 34286
rxn00036 | 3,4-dihydroxy-L-phenylalanine:oxygen oxidoreductase | O2 + 2 L-Dopa => 2 H2O + 2 Dopaquinone | EC 1.10.3.1; KEGG R00045; MetaCyc RXN-13061; Rhea 34287, 34288, 34289, 34290
rxn00043 | catechol:oxygen oxidoreductase | O2 + 2 Catechol => 2 H2O + 2 1,2-Benzoquinone | EC 1.10.3.1, 1.14.18.1; KEGG R00058; MetaCyc CATECHOL-OXIDASE-RXN; Rhea 21632, 21633, 21634, 21635; also called 1,2-benzenediol:oxygen oxidoreductase; Dopa oxidase; catechol oxidase; catecholase
rxn01497 | L-Tyrosine,L-dopa:oxygen oxidoreductase | O2 + L-Tyrosine => H2O + Dopaquinone | EC 1.10.3.1, 1.14.18.1; KEGG R02078; MetaCyc MONOPHENOL-MONOOXYGENASE-RXN; Rhea 18117, 18118, 18119, 18120; also called N-acetyl-6-hydroxytryptophan oxidase; catechol oxidase; catecholase; chlorogenic acid oxidase
rxn24821 | RXN-8332.c | O2 + 2 (2Z)-3-(3,4-dihydroxyphenyl)prop-2-enoic acid => 2 H2O + 2 3-(2-propenoic acid)-o-benzoquinone | EC 1.10.3.1; MetaCyc RXN-8332
rxn24822 | RXN-8332.d | O2 + 2 (2Z)-3-(3,4-dihydroxyphenyl)prop-2-enoic acid => 2 H2O + 2 3-(2-propenoic acid)-o-benzoquinone | EC 1.10.3.1; MetaCyc RXN-8332; obsolete duplicate of rxn24821, rxn33252
rxn33252 | RXN-8332 | O2 + 2 (2Z)-3-(3,4-dihydroxyphenyl)prop-2-enoic acid => 2 H2O + 2 3-(2-propenoic acid)-o-benzoquinone | EC 1.10.3.1; MetaCyc RXN-8332; obsolete duplicate of rxn24821, rxn24822
rxn00059 | Benzenediol:oxygen oxidoreductase | O2 + 4 H+ + 4 Benzenediol <=> 2 H2O + 4 Quinol | EC 1.10.3.2; not balanced as written (CI:-4)
rxn14241 | Benzenediol:oxygen oxidoreductase | O2 + 4 Benzenediol <=> 2 H2O + 4 Semidione | EC 1.10.3.2; KEGG R00083; not balanced as written (CPDFORMERROR)
rxn20019 | p-diphenol oxidase | O2 + 4 Benzenediols <=> 2 H2O + 4 Benzosemiquinones | EC 1.10.3.2; MetaCyc LACCASE-RXN; also called benzenediol:oxygen oxidoreductase; laccase; urishiol oxidase; urushiol oxidase; not balanced as written (CPDFORMERROR)
rxn36752 | p-diphenol oxidase | O2 + 4 Quinol => 2 H2O + 4 p-Benzosemiquinone | EC 1.10.3.2; MetaCyc LACCASE-RXN; Rhea 11276, 11277, 11278, 11279; also called benzenediol:oxygen oxidoreductase; laccase; urishiol oxidase; urushiol oxidase
rxn36753 | p-diphenol oxidase | O2 + 4 Catechol => 2 H2O + 4 o-Benzosemiquinone | EC 1.10.3.2; MetaCyc LACCASE-RXN; also called benzenediol:oxygen oxidoreductase; laccase; urishiol oxidase; urushiol oxidase
rxn36754 | p-diphenol oxidase | O2 + 4 Resorcin => 2 H2O + 4 3-benzosemiquinone | EC 1.10.3.2; MetaCyc LACCASE-RXN; also called benzenediol:oxygen oxidoreductase; laccase; urishiol oxidase; urushiol oxidase
rxn38164 | LACCASE-RXN.e | O2 + 4 Benzenediols <=> 2 H2O + 4 Benzosemiquinones | EC 1.10.3.2; MetaCyc LACCASE-RXN; also called benzenediol:oxygen oxidoreductase; laccase; p-diphenol oxidase; urishiol oxidase; not balanced as written (CPDFORMERROR); obsolete duplicate of rxn20019
rxn39004 | Urishiol oxidase | O2 + 4 Catechol + Quinol => 2 H2O + H+ + 5 p-Benzosemiquinone | EC 1.10.3.2; also called Laccase; not balanced as written (CI:1)
rxn00028 | L-ascorbate:oxygen oxidoreductase | O2 + 2 L-Ascorbate + 2 H+ => 2 H2O + 2 Dehydroascorbate | EC 1.10.3.3; KEGG R00068; also called AA oxidase; AAO; L-ascorbate oxidase; L-ascorbate:O2 oxidoreductase
rxn23860 | L-ascorbate oxidase | O2 + 4 L-Ascorbate => 2 H2O + 4 H+ + 4 Ascorbate radical | EC 1.10.3.3; MetaCyc RXN-3541; Rhea 30243, 30244, 30245, 30246; also called AA oxidase; AAO; L-ascorbate:O2 oxidoreductase; L-ascorbate:oxygen oxidoreductase
rxn32278 | RXN-3541 | O2 + L-Ascorbate + 2 H+ => 2 H2O + Ascorbate radical | EC 1.10.3.3; not balanced as written (CI:-3)
rxn32279 | RXN-3541 | O2 + L-Ascorbate + 2 H+ => 2 H2O + Ascorbate radical | EC 1.10.3.3; not balanced as written (CI:-3); obsolete duplicate of rxn32278
rxn33449 | L-ascorbate oxidase | O2 + 2 L-Ascorbate + 2 H+ => 2 H2O + 2 Dehydroascorbate | EC 1.10.3.3; KEGG R00068; also called AA oxidase; AAO; L-Ascorbate:oxygen oxidoreductase; L-ascorbate:O2 oxidoreductase; obsolete duplicate of rxn00028, rxn33465, rxn38163
rxn33465 | L-ascorbate oxidase | O2 + 2 L-Ascorbate + 2 H+ => 2 H2O + 2 Dehydroascorbate | EC 1.10.3.3; KEGG R00068; also called AA oxidase; AAO; L-Ascorbate:oxygen oxidoreductase; L-ascorbate:O2 oxidoreductase; obsolete duplicate of rxn00028, rxn33449, rxn38163
rxn38163 | L-ASCORBATE-OXIDASE-RXN.e | O2 + 2 L-Ascorbate + 2 H+ => 2 H2O + 2 Dehydroascorbate | EC 1.10.3.3; KEGG R00068; also called AA oxidase; AAO; L-Ascorbate:oxygen oxidoreductase; L-ascorbate oxidase; obsolete duplicate of rxn00028, rxn33449, rxn33465
rxn38371 | RXN-3541.e | O2 + 2 L-Ascorbate => 2 H2O + 2 Ascorbate radical | EC 1.10.3.3; not balanced as written (CI:-2)
rxn00054 | 2-aminophenol:oxygen oxidoreductase (dimerizing) | 3 O2 + 4 o-Aminophenol => 6 H2O + 2 Isophenoxazine | EC 1.10.3.4; KEGG R00074; MetaCyc O-AMINOPHENOL-OXIDASE-RXN; Rhea 40963, 40964, 40965, 40966; also called 2-Aminophenol:oxygen oxidoreductase
rxn14084 | 2-aminophenol:oxygen oxidoreductase | O2 + 2 o-Aminophenol => 2 H2O + 2 1,2-Benzoquinone monoimine | EC 1.10.3.4; KEGG R08762; MetaCyc RXN-13159
rxn14105 | 6-iminocyclohexa-2,4-dienone oxidoreductase (dimerizing) | 2 H+ + Isophenoxazine => 2 1,2-Benzoquinone monoimine | EC 1.10.3.4; KEGG R08763; not balanced as written (CI:2)
rxn20469 | 2-aminophenol:O2 oxidoreductase | O2 + 2 o-Aminophenol + Acceptor <=> 2 H2O + Isophenoxazine + Donor-H2 | EC 1.10.3.4; MetaCyc O-AMINOPHENOL-OXIDASE-RXN; also called 2-aminophenol:oxygen oxidoreductase; GriF; isophenoxazine synthase; o-aminophenol oxidase; not balanced as written (CPDFORMERROR)
rxn01928 | 3-Hydroxyanthranilate:oxygen oxidoreductase | O2 + 3-Hydroxyanthranilate => H2O2 + 6-Imino-5-oxocyclohexa-1,3-dienecarboxylate | EC 1.10.3.5; KEGG R02666; MetaCyc 3-HYDROXYANTHRANILATE-OXIDASE-RXN; Rhea 17245, 17246, 17247, 17248; also called 3-hydroxyanthranilate oxidase; 3-hydroxyanthranilic acid oxidase
rxn02653 | Rifamycin-B:oxygen oxidoreductase | O2 + 2 H+ + Rifamycin B => H2O2 + Rifamycin O | EC 1.10.3.6; KEGG R03736; MetaCyc RIFAMYCIN-B-OXIDASE-RXN; Rhea 11292, 11293, 11294, 11295; also called rifamycin B oxidase; rifamycin-B oxidase
rxn16345 | H2O:plastoquinone reductase (light-dependent) | 2 H2O + 4 hn + 2 Plastoquinone <=> O2 + 2 Plastoquinol | EC 1.10.3.9; KEGG R09503; also called photosystem II
rxn20632 | H2O:plastoquinone reductase (light-dependent) | 2 H2O + 2 Plastoquinone A + 4 hn <=> O2 + 2 Plastoquinol-9 | EC 1.10.3.9; MetaCyc PSII-RXN; also called photosystem II
rxn20633 | H2O:plastoquinone reductase (light-dependent) | 2 H2O + 2 Plastoquinone A + 4 hn <=> O2 + 2 Plastoquinol-9 | EC 1.10.3.9; MetaCyc PSII-RXN; also called photosystem II; obsolete duplicate of rxn20632
rxn34264 | photosystem II | 2 H2O + 4 hn + 2 Plastoquinone <=> O2 + 2 Plastoquinol | EC 1.10.3.9; KEGG R09503; also called H2O:plastoquinone reductase (light-dependent); obsolete duplicate of rxn16345
rxn37614 | photosystem II | 2 H2O + 4 H+ + 2 Plastoquinone A + 4 hn <=> O2 + 2 plastoquinol A | EC 1.10.3.9
rxn37615 | photosystem II | 2 H2O + 4 H+ + 2 Plastoquinone A + 4 hn <=> O2 + 2 plastoquinol A | EC 1.10.3.9; obsolete duplicate of rxn37614
rxn46370 | unnamed reaction | O2 [inside] + 4 H+ [inside] + 2 Plastoquinol-9 [inside] <=> 2 H2O [inside] + 4 H+ [outside] + 2 Plastoquinone A [inside] + hn [inside] | EC 1.10.3.9; MetaCyc PSII-RXN
rxn16346 | ubiquinol:O2 oxidoreductase | O2 + 2 QH2 <=> 2 H2O + 2 Q | EC 1.10.3.10, 1.10.3.11; KEGG R09504
rxn22798 | cyanide-insensitive oxidase | O2 + 2 Ubiquinols <=> 2 H2O + 2 Ubiquinones | EC 1.10.3.11; MetaCyc RXN-12352, RXN-6883; also called cytochrome bd-II oxidase; plant alternative oxidase; ubiquinol oxidase; ubiquinol:O2 oxidoreductase (non-electrogenic)
rxn22806 | cyanide-insensitive oxidase | O2 + 2 Ubiquinols <=> 2 H2O + 2 Ubiquinones | EC 1.10.3.11; MetaCyc RXN-12352, RXN-6883; also called cytochrome bd-II oxidase; plant alternative oxidase; ubiquinol oxidase; ubiquinol:O2 oxidoreductase (non-electrogenic); obsolete duplicate of rxn22798
rxn37154 | cyanide-insensitive oxidase | O2 + 2 Ubiquinol-8 => 2 H2O + 2 Ubiquinone-8 | EC 1.10.3.11; MetaCyc RXN-12352; also called cytochrome bd-II oxidase; plant alternative oxidase; ubiquinol oxidase; ubiquinol:O2 oxidoreductase (non-electrogenic)
rxn37155 | cyanide-insensitive oxidase | O2 + 2 ubiquinol(9) => 2 H2O + 2 Ubiquinone-9 | EC 1.10.3.11; MetaCyc RXN-12352; also called cytochrome bd-II oxidase; plant alternative oxidase; ubiquinol oxidase; ubiquinol:O2 oxidoreductase (non-electrogenic)
rxn37156 | cyanide-insensitive oxidase | O2 + 2 ubiquinol(10) => 2 H2O + 2 Ubidecarenone | EC 1.10.3.11; MetaCyc RXN-12352; also called cytochrome bd-II oxidase; plant alternative oxidase; ubiquinol oxidase; ubiquinol:O2 oxidoreductase (non-electrogenic)
rxn37157 | cyanide-insensitive oxidase | O2 + 2 Ubiquinol-8 => 2 H2O + 2 Ubiquinone-8 | EC 1.10.3.11; MetaCyc RXN-12352; also called cytochrome bd-II oxidase; plant alternative oxidase; ubiquinol oxidase; ubiquinol:O2 oxidoreductase (non-electrogenic); obsolete duplicate of rxn37154
rxn37158 | cyanide-insensitive oxidase | O2 + 2 ubiquinol(9) => 2 H2O + 2 Ubiquinone-9 | EC 1.10.3.11; MetaCyc RXN-12352; also called cytochrome bd-II oxidase; plant alternative oxidase; ubiquinol oxidase; ubiquinol:O2 oxidoreductase (non-electrogenic); obsolete duplicate of rxn37155
rxn37159 | cyanide-insensitive oxidase | O2 + 2 ubiquinol(10) => 2 H2O + 2 Ubidecarenone | EC 1.10.3.11; MetaCyc RXN-12352; also called cytochrome bd-II oxidase; plant alternative oxidase; ubiquinol oxidase; ubiquinol:O2 oxidoreductase (non-electrogenic); obsolete duplicate of rxn37156
rxn16334 | menaquinol:O2 oxidoreductase (H+-transporting) | O2 + 2 Menaquinol <=> 2 H2O + 2 mql7 | EC 1.10.3.12; KEGG R09492
rxn22486 | cytochrome bd oxidase | O2 [inside] + 4 H+ [inside] + 2 Menaquinols [inside] <=> 2 H2O [inside] + 4 H+ [outside] + 2 Menaquinones [inside] | EC 1.10.3.12; MetaCyc RXN-12164, RXN-20993; also called cytochrome aa3-600 oxidase; menaquinol oxidase (H+-transporting); menaquinol:O2 oxidoreductase (H+-transporting)
rxn40241 | caldariellaquinol:O2 oxidoreductase (H+-transporting) | O2 + 2 Caldariellaquinol => 2 H2O + 2 caldariellaquinone | EC 1.10.3.13; KEGG R10444
rxn40454 | 3-amino-4-hydroxybenzoate:N-acetyl-L-cysteine:oxygen oxidoreductase | 2 O2 + H+ + Acetylcysteine + 2 3,4-AHBA => 4 H2O + CO2 + Grixazone B | EC 1.10.3.15; KEGG R10720; MetaCyc RXN-15414; Rhea 41420, 41421, 41422, 41423
rxn42846 | unnamed reaction | O2 + (1R,10aS)-1,4,10,10a-tetrahydrophenazine-1-carboxylate => H2O2 + (10aS)-10,10a-dihydrophenazine-1-carboxylate | EC 1.10.3.16; MetaCyc RXN-17690; Rhea 49940, 49941, 49942, 49943